MNXR170364: intrinsic cysteine-dependent pyridinium-3,5-bisthiocarboxylic acid mononucleotide synthase

Reaction: [LarE protein]-L-cysteine + ATP + pyridinium-3,5-dicarboxylate mononucleotide = [LarE protein]-dehydroalanine + diphosphate + AMP + pyridinium-3-carboxylate-5-thiocarboxylate mononucleotide
Not balanced or not checked.
EC numbers: 4.4.1.37 (intrinsic cysteine-dependent pyridinium-3,5-bisthiocarboxylic acid mononucleotide synthase)

The same reaction in each source database:
- Rhea 54788: pyridinium-3,5-dicarboxylate mononucleotide + [LarE protein]-L-cysteine + ATP = [LarE protein]-dehydroalanine + pyridinium-3-carboxylate-5-thiocarboxylate mononucleotide + AMP + diphosphate + H(+)
